Swerchirin
KEGG compound C10091
Also called: 5-O-Methylbellidifolin; 3,5-Dimethoxy-1,8-dihydroxyxanthone

## Properties
Formula: C15H12O6
Exact mass: 288.0634
Mol weight: 288.25

## Classification
Lipids > PK  Polyketides > PK13 Aromatic polyketides > PK1306 Dibenzofurans, griseofulvins, dibenzopyrans and xanthones
Phytochemical compounds > Polyketides > Pyrones > Xanthenes

## Cross-references
CAS: 521-65-3
PubChem: 12277
ChEBI: 9368
KNApSAcK: C00002973
NIKKAJI: J11.356E
